Organism: Bacillus subtilis subsp. subtilis str. 168
Source: Abasy Atlas

Activated targets (29):
- epsN (BSU34230), pyridoxal phosphate-dependent aminotransferase EpsN: weak evidence
- epsO (BSU34220), pyruvyl transferase EpsO: weak evidence
- epsL (BSU34250), sugar transferase EpsL: weak evidence
- epsM (BSU34240), acetyltransferase EpsM: weak evidence
- epsJ (BSU34280), glycosyltransferase EpsJ: weak evidence
- epsK (BSU34265), membrane protein EpsK: weak evidence
- epsH (BSU34300), glycosyltransferase EpsH: weak evidence
- epsI (BSU34290), pyruvyl transferase EpsI: weak evidence
- opuCB (BSU33820), glycine betaine/carnitine/choline transport system permease protein OpuCB: weak evidence
- epsG (BSU34310), transmembrane protein EpsG: weak evidence
- epsD (BSU34340), glycosyltransferase EpsD: weak evidence
- opuCA (BSU33830), glycine betaine/carnitine/choline transport ATP-binding protein OpuCA: weak evidence
- epsC (BSU34350), polysaccharide biosynthesis protein EpsC: weak evidence
- opuCD (BSU33800), glycine betaine/carnitine/choline transport system permease protein OpuCD: weak evidence
- opuAA (BSU02980), glycine/betaine ABC transporter ATP-binding protein: weak evidence
- opuAB (BSU02990), glycine betaine transport system permease protein OpuAB: weak evidence
- opuAC (BSU03000), glycine betaine-binding protein OpuAC: weak evidence
- yqxM (BSU24640), hypothetical protein: weak evidence
- epsF (BSU34320), glycosyltransferase EpsF: weak evidence
- sipW (BSU24630), signal peptidase I W: weak evidence
- opuCC (BSU33810), glycine betaine/carnitine/choline-binding protein OpuCC: weak evidence
- epsE (BSU34330), glycosyltransferase EpsE: weak evidence
- opuBA (BSU33730), choline transport ATP-binding protein OpuBA: weak evidence
- tasA (BSU24620), spore coat protein N: weak evidence
- opuBC (BSU33710), choline-binding protein: weak evidence
- opuBB (BSU33720), choline transport system permease protein OpuBB: weak evidence
- opuBD (BSU33700), choline transport system permease protein OpuBD: weak evidence
- yveK (BSU34370), modulator of protein tyrosine kinase EpsB involved in biofilm matrix formation: weak evidence
- yveL (BSU34360), protein tyrosine kinase involved in biofilm matrix formation: weak evidence

Regulon: ylzA regulon
Regulator gene: BSU15670, essential sporulation DNA binding protein; regulator of biofilm formation
